OptFlux repository model iAbaylyiV4: L-arginine biosynthesis II (acetyl cycle)
Organism: Acinetobacter baylyi ADP1
1 reaction and 1 gene.
The model file names no subsystems; reactions are grouped by the subsystem or pathway that their identifiers have in BiGG, VMH, KEGG or MetaCyc, so a group may be only a fragment of its pathway.

1. glutamate n-acetyltransferase (GLUTAMATE-N-ACETYLTRANSFERASE-RXN)
   l-glutamate + n-alpha-acetylornithine → n-acetyl-l-glutamate + l-ornithine  (cytosol)
   Genes: argJ [ACIAD0650]